Gusb mouse PMID:32102934
Organism: Mus musculus
Type: Gene Ontology causal activity model
Gene products: Gusb

Steps, upstream to downstream:
1. activity of Gusb [mutant phenotype: PMID 32102934]
   is causally upstream of or within step 2 (inflammatory response) [mutant phenotype: PMID 32102934]

2. inflammatory response
   occurs in: microglial cell [PMID 32102934]

3. activity of Gusb [mutant phenotype: PMID 32102934]
   is causally upstream of or within step 4 (in utero embryonic development) [mutant phenotype: PMID 32102934]

4. in utero embryonic development
   survival to birth

5. activity of Gusb [mutant phenotype: PMID 32102934]
   is causally upstream of or within step 6 (muscle system process) [mutant phenotype: PMID 32102934]

6. muscle system process
   grip strength

7. beta-glucuronidase activity, enabled by Gusb [direct assay: PMID 32102934]
   occurs in: monocyte [PMID 32102934]

8. beta-glucuronidase activity, enabled by Gusb [direct assay: PMID 32102934]
   occurs in: B cell [PMID 32102934]

9. activity of Gusb [mutant phenotype: PMID 32102934]
   is causally upstream of or within step 10 (inflammatory response) [mutant phenotype: PMID 32102934]

10. inflammatory response
   occurs in: brain [PMID 32102934]

11. activity of Gusb [mutant phenotype: PMID 32102934]
   is causally upstream of or within step 12 (lysosome organization) [mutant phenotype: PMID 32102934]

12. lysosome organization
   lysosomal accumulation

13. activity of Gusb [mutant phenotype: PMID 32102934]
   is causally upstream of or within step 14 (bone development) [mutant phenotype: PMID 32102934]

14. bone development
   occurs in: tibia [PMID 32102934]

15. activity of Gusb [mutant phenotype: PMID 32102934]
   is causally upstream of or within step 16 (bone development) [mutant phenotype: PMID 32102934]

16. bone development
   occurs in: femur [PMID 32102934]